NCOA2-PPARG complex
Homo sapiens, CORUM

NCOA2 (SRC2) and NCOA3 (SRC3) concomitantly promote human adipocyte differentiation by attenuating phospho-PPARG–S114 (an inhibitor of PPARG transcriptional activity and adipogenesis) and modulating PPARG cellular heterogeneity.

Synonyms: TIF2-PPARG complex; SRC2-PPARG complex
Functions: nucleus; cellular response to hormone stimulus; positive regulation of DNA-templated transcription; regulation of adipose tissue development
Drugs: Using luciferase reporter gene experiments in HepG2 cells, it was shown that rosiglitazone (BRL; BRL 49653) increases the activity of the NCOA2-PPARG complex (PMID: 19577662).
Cell line: HeLa cells
Purification: fluorescent resonance energy transfer
Reference: PMID 21220509

Subunits (2):
- PPARG (peroxisome proliferator activated receptor gamma): Peroxisome proliferator-activated receptor gamma
- NCOA2 (nuclear receptor coactivator 2): Nuclear receptor coactivator 2
